Sufentanil
Homo sapiens, Comparative Toxicogenomics Database, MeSH D017409

Sufentanil affects the activity of protein:
- HTR3A (PMID 18635474)

Sufentanil results in decreased expression of protein modified form:
- POMC (PMID 15714323)
